Disulfiram
Gallus gallus, Comparative Toxicogenomics Database, MeSH D004221

Disulfiram results in decreased expression of mRNA:
- FGF4, SHH (PMID 8805369)
- HOXB8 (PMID 9334271)

Disulfiram affects the expression of mRNA:
- TGFB2 (PMID 19088833)

Interactions in context:
- Disulfiram inhibits the reaction [[6-fluorotestosterone co-treated with Norgestrel] binds to and results in increased activity of AR protein] (PMID 33049310)
- Disulfiram binds to and results in decreased activity of ESR1 protein (PMID 33049310)
- Tretinoin inhibits the reaction [Disulfiram results in decreased expression of SHH mRNA] (PMID 8805369)
